Relations of Homo sapiens BLOC1S5-TXNDC5 in Comparative Toxicogenomics Database, through Pathway Commons

BLOC1S5-TXNDC5 is affected by acrolein [PMID 32699268]; all-trans-retinoic acid [PMID 33167477]; alpha-pinene [PMID 32699268]; bisphenol A [PMID 31601247]; cisplatin [PMID 27392435]; doxorubicin [PMID 29803840]; ozone [PMID 32699268]; volatile organic compound [PMID 32699268].